Pathway: protein pupylation
Organism: Bifidobacterium dentium (strain ATCC 27534 / DSM 20436 / JCM 1195 / Bd1)

Class: Protein modification

Member: Pup--protein ligase, gene pafA (BDP_0755), UniProt D2Q9D0, EC 6.3.1.19
  ATP + [prokaryotic ubiquitin-like protein]-L-glutamate + [protein]-L-lysine = ADP + phosphate + N(6)-([prokaryotic ubiquitin-like protein]-gamma-L-glutamyl)-[protein]-L-lysine.
  Function: Catalyzes the covalent attachment of the prokaryotic ubiquitin-like protein modifier Pup to the proteasomal substrate proteins, thereby targeting them for proteasomal degradation. This tagging system is termed pupylation. The ligation reaction involves the side-chain carboxylate of the C-terminal glutamate of Pup and the side-chain amino group of a substrate lysine.
  Evidence for the pathway: by sequence model
